One subsystem of yeast-GEM, a genome-scale metabolic model of Saccharomyces cerevisiae S288C, version 9.1.1: 2 reactions and 1 gene.

reaction | equation | compartment | EC | gene rule | PMID
hydrogen sulfide transport | hydrogen sulfide [cytoplasm] → hydrogen sulfide [extracellular] | several | - | SOA1 | -
taurocholate transport | taurocholic acid [extracellular] → taurocholic acid [cytoplasm] | several | - | SOA1 | -

Subsystem: Transport[c, e]